Organism: Homo sapiens
Category: Metabolic

Summary
Metabolites of Moxifloxacin are predicted with biotransformer.

Proteins
Cytochrome P450 3A4 (CYP3A4, P08684)

Compounds and other labels in the diagram
Liver; Moxifloxacin

References
PMID 35536252

Pathway: Moxifloxacin Predicted Metabolism Pathway new (PW176097)